Pathway figure: Molecular regulators of thromboinflammation and angiogenesis in pediatric cancer: emerging roles of noncoding RNAs, epigenetics, and extracellular vesicles – narrative review
Paper: Molecular regulators of thromboinflammation and angiogenesis in pediatric cancer: emerging roles of noncoding RNAs, epigenetics, and extracellular vesicles – narrative review. Shreya Singh Beniwal, et al. Ann Med Surg (Lond). 2026 Jun;88(6). PMC13236162, F3
Candidate Homo sapiens genes, from OCR of the figure and alias matching: H19, ANGPT2, F3, SERPINE1

Caption: Flow diagram showing the translational pathway from molecular regulators – such as EVs, ncRNAs, and epigenetic markers – to clinical utility in pediatric oncology via liquid biopsy, biomarker panels, and individualized therapy[5–7,42,49,68,71,88]
